Diphosphoryl hexaacyl lipid A (cpd09713) in ModelSEED biochemistry

formula C94H174N2O25P2, charge -4, mass 1794.0; SMILES CCCCCCCCCCCCCC(=O)O[C@H](CCCCCCCCCCC)CC(=O)O[C@@H]1[C@@H](NC(=O)C[C@@H](CCCCCCCCCCC)OC(=O)CCCCCCCCCCC)[C@H](OC[C@H]2O[C@H](OP(=O)([O-])[O-])[C@H](NC(=O)C[C@H](O)CCCCCCCCCCC)[C@@H](OC(=O)C[C@H](O)CCCCCCCCCCC)[C@@H]2O)O[C@H](CO)[C@H]1OP(=O)([O-])[O-]; InChIKey GZQKNULLWNGMCW-PWQABINMSA-J

Synonyms: 2-deoxy-6-O-(2-deoxy-2-[(3R)-3-(dodecanoyloxy)tetradecanamido]-4-O-phosphonato-3-O-[(3R)-3-(tetradecanoyloxy)tetradecanoyl]-beta-D-glucopyranosyl)-3-O-[(3R)-3-hydroxytetradecanoyl]-2-[(3R)-3-hydroxytetradecanamido]-1-O-phosphonato-alpha-D-glucopyranose; E. coli lipid A(4-); lipid A; lipid A (E. coli); synthetic E. coli lipid A

KEGG C13908; MetaCyc CPD0-1283; ChEBI 134257; BiGG lipidA_HP

Formed in:
- H2O [inside] + ATP [inside] + Diphosphoryl hexaacyl lipid A [inside] => ADP [inside] + Phosphate [inside] + H+ [inside] + Diphosphoryl hexaacyl lipid A [outside] (rxn18687, EC 3.6.3.39)
Consumed in:
- Diphosphoryl hexaacyl lipid A + CPD-17523 <=> hepta-acylated KDO(2)-lipid (A) + 2-Acylglycero-Phosphocholines (rxn45024)
- H+ + Diphosphoryl hexaacyl lipid A + L-1-PHOSPHATIDYL-ETHANOLAMINE <=> 1,2-Diacyl-sn-glycerol + Lipid-A-1-2-aminoethyl-PP (rxn45482)
- H+ + Diphosphoryl hexaacyl lipid A + L-1-PHOSPHATIDYL-ETHANOLAMINE <=> 1,2-Diacyl-sn-glycerol + Lipid-A-4prime-2-aminoethyl-PP (rxn46910)
- Diphosphoryl hexaacyl lipid A + Undecaprenyl phosphate alpha-L-Ara4N <=> di-trans,poly-cis-Undecaprenyl phosphate + beta-L-Ara4N-lipid A (E. coli) (rxn49803)
- Diphosphoryl hexaacyl lipid A + CPD-17523 <=> Diphosphoryl heptaacyl lipid A + a 2-acyl-sn-glycero-3-phosphocholine (rxn52360)
- H+ + Diphosphoryl hexaacyl lipid A + a 1,2-diacyl-sn-glycero-3-phosphoethanolamine <=> Lipid-A-1-2-aminoethyl-PP + a 1,2-diacyl-sn-glycerol (rxn52366)
- H+ + Diphosphoryl hexaacyl lipid A + a 1,2-diacyl-sn-glycero-3-phosphoethanolamine <=> Lipid-A-4prime-2-aminoethyl-PP + a 1,2-diacyl-sn-glycerol (rxn52367)
- H2O + Diphosphoryl hexaacyl lipid A => H+ + (3R)-3-(tetradecanoyloxy)tetradecanoate + 4-acylated lipid A (Salmonella) (rxn57209)